Caption: Pathways of ceramide synthesis and degradation. Ceramide de novo synthesis from serine and palmitate is catalyzed by serine palmitoyltransferase and contributes to around 30% of the total ceramide pool. This pathway is activated in hypoxia and inflammation and is inhibited by myriocin. The salvage pathway forms ceramides from sphingosine catalyzed by ceramide synthases (CerS1–CerS6) with tissue and ceramide species synthesis specificity. CerS1, CerS2, and CerS5 are all expressed in the myocardium, and CerS2 mediates synthesis of long‐chain ceramides C22–C24. This pathway can be inhibited by fumonisin. The sphingomyelin pathway is catalyzed by sphingomyelinase.
Paper: Cardiovascular prognosis: a new role for ceramides and other cardiometabolites. Jasmine M. F. Wu, et al. ESC Heart Fail. 2020 Dec;7(6):3285-3287. PMC7754998, F1
Pathway figure: Pathways of ceramide synthesis and degradation
